One subsystem of Oliveira2022 - GSM Model of the Xylella fastidiosa’s_iMS508 (BioModels MODEL2205020002), a genome-scale metabolic model of Xylella fastidiosa: 4 reactions and 30 genes.

- 0.5 Oxygen [cytoplasmic] + Ubiquinol-8 [cytoplasmic] + 1.5 H+ [cytoplasmic] => Ubiquinone-8 [cytoplasmic] + 1.5 H+ [periplasmic] + H2O [cytoplasmic]. 1.5H+(in)+Ubiquinol-8(in)+0.5Oxygen(in)=>H2O(in)+1.5H+(periplasm)+Ubiquinone-8, encoded by B9J09_RS07825 and B9J09_RS07820 and B9J09_RS07830 and B9J09_RS07835.
- ADP [cytoplasmic] + 3 H+ [periplasmic] + Orthophosphate [cytoplasmic] <=> ATP [cytoplasmic] + H2O [cytoplasmic] + 3 H+ [cytoplasmic]. ADP(in)+Orthophosphate(in)+3H+(periplasm)<=>ATP(in)+3H+(in)+H2O(in), encoded by B9J09_RS08995 and B9J09_RS09005 and B9J09_RS09000 and B9J09_RS08990 and B9J09_RS09010 and B9J09_RS08975 and B9J09_RS08985 and B9J09_RS08980.
- Ubiquinone-8 + FADH2 => Ubiquinol-8 + FAD in the cytoplasmic. Ubiquinone-8+FADH2=>Ubiquinol-8+FAD, encoded by B9J09_RS09295 and B9J09_RS09290 and B9J09_RS09305 and B9J09_RS09300.
- Ubiquinone-8 [cytoplasmic] + NADH [cytoplasmic] + 4 H+ [cytoplasmic] => Ubiquinol-8 [cytoplasmic] + 3 H+ [periplasmic] + NAD+ [cytoplasmic]. NADH(in)+4H+(in)+Ubiquinone-8(in)=>NAD+(in)+3H+(periplasm)+Ubiquinol-8(in), encoded by (B9J09_RS01380 and B9J09_RS01385 and B9J09_RS01390 and B9J09_RS01400 and B9J09_RS01405 and B9J09_RS01410 and B9J09_RS01415 and B9J09_RS01420 and B9J09_RS01425 and B9J09_RS01430 and B9J09_RS01435 and B9J09_RS01440 and B9J09_RS01445) or (B9J09_RS01380 and B9J09_RS01385 and B9J09_RS01390 and B9J09_RS01395 and B9J09_RS01400 and B9J09_RS01405 and B9J09_RS01410 and B9J09_RS01415 and B9J09_RS01420 and B9J09_RS01425 and B9J09_RS01430 and B9J09_RS01435 and B9J09_RS01440 and B9J09_RS01445).

Genes: B9J09_RS07825, B9J09_RS07820, B9J09_RS07830, B9J09_RS07835, B9J09_RS08995, B9J09_RS09005, B9J09_RS09000, B9J09_RS08990, B9J09_RS09010, B9J09_RS08975, B9J09_RS08985, B9J09_RS08980, B9J09_RS09295, B9J09_RS09290, B9J09_RS09305, B9J09_RS09300, B9J09_RS01380, B9J09_RS01385, B9J09_RS01390, B9J09_RS01400, B9J09_RS01405, B9J09_RS01410, B9J09_RS01415, B9J09_RS01420, B9J09_RS01425, B9J09_RS01430, B9J09_RS01435, B9J09_RS01440, B9J09_RS01445, B9J09_RS01395

Subsystem: Oxidative Phosphorylation